MNXR186433: diamine N-acetyltransferase

Reaction: acetyl-CoA + propane-1,3-diamine = H(+) + CoA + N-(3-aminopropyl)acetamide
Mass and charge balanced.
Compounds:
- acetyl-CoA (MNXM1104266; chebi:57288), C23H34N7O17P3S, charge -4, SMILES CC(=O)SCCNC(=O)CCNC(=O)[C@H](O)C(C)(C)COP(=O)([O-])OP(=O)([O-])OC[C@H]1O[C@@H](N2C=NC3=C2N=CN=C3N)[C@H](O)[C@@H]1OP(=O)([O-])[O-]
- propane-1,3-diamine (MNXM350; chebi:57484), C3H12N2, charge 2, SMILES [NH3+]CCC[NH3+]
- H(+) (MNXM1; mnx:PROTON), H, charge 1, SMILES [H+]
- CoA (MNXM727276; chebi:57287), C21H32N7O16P3S, charge -4, SMILES CC(C)(COP(=O)([O-])OP(=O)([O-])OC[C@H]1O[C@@H](N2C=NC3=C2N=CN=C3N)[C@H](O)[C@@H]1OP(=O)([O-])[O-])[C@@H](O)C(=O)NCCC(=O)NCCS
- N-(3-aminopropyl)acetamide (MNXM818927; metacycM:CPD-21068), C5H13N2O, charge 1, SMILES CC(=O)NCCC[NH3+]
EC numbers: 2.3.1.57 (diamine N-acetyltransferase)

The same reaction in each source database:
- MetaCyc RXN-19536: acetyl-CoA + propane-1,3-diamine => N-(3-aminopropyl)acetamide + coenzyme A + H+
- ModelSEED rxn45674: Acetyl-CoA + 1,3-Propanediamine = CoA + H+ + N-(3-aminopropyl)acetamide
